gba (ZFIN:ZDB-GENE-100922-270)
Organism: Danio rerio
Type: Gene Ontology causal activity model

Annotated activities:
- gba1 has glucosylceramidase activity [direct assay: PMID 26376862]
- gba1 acts causally upstream of or within swimming [mutant phenotype: PMID 26376862]
- gba1 acts causally upstream of or within regulation of ossification [mutant phenotype: PMID 25326392]
- gba1 acts causally upstream of or within neuron cellular homeostasis [mutant phenotype: PMID 26376862]